A compound

## Properties
Formula: C12H14N2O2
Exact mass: 218.1055
Mol weight: 218.25

## Reactions
S-Adenosyl-L-methionine + L-Tryptophan <=> S-Adenosyl-L-homocysteine + this compound (R08547, EC 2.1.1.106)
Methylcobalamin + L-Tryptophan <=> Cob(I)alamin + this compound (R13409, EC 2.1.1.106)

Name of this compound: L-2-Methyltryptophan
KEGG compound C16831
Also called: 2-Methyl-L-tryptophan

## Cross-references
CAS: 33468-32-5
PubChem: 96023355
ChEBI: 86128
J-GLOBAL: J641.705A
